# PRRG2
Organism: Homo sapiens
Identifier: O14669
Protein name: Transmembrane gamma-carboxyglutamic acid protein 2

Regulation collected from pathway and interaction resources:
FOXP3 (Forkhead box protein P3) regulates transcription of PRRG2 [HTRIdb; PMID 20554955]
Binding partners, no direction known: YAP1 [HINT, IntAct, Lit-BM-17; PMID 17502622, 23873930, 25283809]

Intercellular roles and location: ecm, intracellular, plasma membrane, plasma membrane transmembrane, transmembrane, transmembrane predicted